Compound: Matairesinoside
KEGG compound C22583
Also called: Matairesinol 4'-O-glucoside

Properties:
Formula: C26H32O11
Exact mass: 520.1945
Mol weight: 520.52

Classification:
Dietary phytochemicals [br08012.html] > Other phytochemicals

Cross-references:
CAS: 23202-85-9
PubChem: 497619942
